Pathway figure: Main effects on pathways in the metabolic syndrome hearts (DKO) versus WT hearts and for both mouse models the effect of ACE-I
Paper: ACE-inhibition induces a cardioprotective transcriptional response in the metabolic syndrome heart. Aziza Yakubova, et al. Sci Rep. 2018;8:16169. PMC6212468, Figure 8
Possible Homo sapiens genes, matched automatically to the figure's text: FOXO3, CREBBP, PPARA, SRF, FOS, EGR1, MEF2A, NFAT5, CREB1, ATF2, RELA, TP63, CEBPA

Caption: Schematic representation of main effects on pathways in the metabolic syndrome hearts (DKO) versus WT hearts and for both mouse models the effect of ACE-I. Red = upregulated pathway, green = downregulated pathway.
